MNXR144131: 2-hydroxylamino-4,6-dinitrotoluene 3-C-glucosyltransferase

Reaction: UDP + 2-hydroxylamino-4,6-dinitrotoluene-3C-beta-D-glucoside + H(+) = UDP-alpha-D-glucose + 2-hydroxylamino-4,6-dinitrotoluene
Mass and charge balanced.
Compounds:
- UDP (MNXM1102128; chebi:58223), C9H11N2O12P2, charge -3, SMILES O=C1C=CN([C@@H]2O[C@H](COP(=O)([O-])OP(=O)([O-])[O-])[C@@H](O)[C@H]2O)C(=O)N1
- 2-hydroxylamino-4,6-dinitrotoluene-3C-beta-D-glucoside (MNXM14263; chebi:231525), C13H17N3O10, charge 0, SMILES CC1=C([N+](=O)[O-])C=C([N+](=O)[O-])C([C@@H]2O[C@H](CO)[C@@H](O)[C@H](O)[C@H]2O)=C1NO
- H(+) (MNXM1; mnx:PROTON), H, charge 1, SMILES [H+]
- UDP-alpha-D-glucose (MNXM1364019; chebi:58885), C15H22N2O17P2, charge -2, SMILES O=C1C=CN([C@@H]2O[C@H](COP(=O)([O-])OP(=O)([O-])O[C@H]3O[C@H](CO)[C@@H](O)[C@H](O)[C@H]3O)[C@@H](O)[C@H]2O)C(=O)N1
- 2-hydroxylamino-4,6-dinitrotoluene (MNXM2475; chebi:19644), C7H7N3O5, charge 0, SMILES CC1=C([N+](=O)[O-])C=C([N+](=O)[O-])C=C1NO
EC numbers: 2.4.1

The same reaction in each source database:
- MetaCyc RXN-9752 (2-hydroxylamino-4,6-dinitrotoluene 3-C-glucosyltransferase): UDP-alpha-D-glucose + 2-hydroxylamino-4,6-dinitrotoluene => 2-hydroxylamino-4,6-dinitrotoluene-C3-glucoside + UDP + H+
- Rhea 80475: 2-hydroxylamino-4,6-dinitrotoluene + UDP-alpha-D-glucose = 2-hydroxylamino-4,6-dinitrotoluene-3C-beta-D-glucoside + UDP + H(+)
- ModelSEED rxn25812 (RXN-9752.c): 2-Hydroxylamino-4,6-dinitrotoluene + UDP-GLUCOSE = UDP + 2-HADNT C-glucoside
- ModelSEED rxn45942 (2-hydroxylamino-4,6-dinitrotoluene 3-C-glucosyltransferase): UDP-glucose + 2-Hydroxylamino-4,6-dinitrotoluene = UDP + 2-HADNT C-glucoside
